eumelanin biosynthesis
Source: HumanCyc, through Pathway Commons. Organism: Homo sapiens.
Genes (4): DCT, TRPC1, TYR, TYRP1
Small molecules (7): 5,6-dihydroxyindole; 5,6-dihydroxyindole-2-carboxylate; L-dopachromate; acceptor; hydrogen donor; indole-5,6-quinone; indole-5,6-quinone-2-carboxylate
Pathway Commons derived these pairs by rule from the database's reactions. Any PMIDs belong to those reactions, and may not test the pair.

Binary relations derived from the pathway's reactions:
- DCT catalyses a step that precedes the step catalysed by TYRP1 [PMID 1537333, 8048919, 8148378, 8306979, 9434945, 11171088 and 2 more]; TYR [PMID 11171088].
- TRPC1 catalyses a step that precedes the step catalysed by TYRP1; TYR [PMID 11171088].
- 5,6-dihydroxyindole-2-carboxylate is consumed under control of TYRP1 [PMID 9434945, 11171088, 16704458, 25093188]; TYR [PMID 1429711, 3089298, 7813420, 9758418, 11171088, 16965273 and 3 more].
- hydrogen donor is consumed under control of TYRP1; TYR [PMID 11171088].
- 5,6-dihydroxyindole is consumed under control of TYR [PMID 1429711, 3089298, 7813420, 9758418, 16965273, 17083485 and 2 more].
- L-dopachromate is consumed under control of DCT [PMID 8148378]; TRPC1.
- 5,6-dihydroxyindole-2-carboxylate is used to produce acceptor; indole-5,6-quinone-2-carboxylate [PMID 11171088].
- hydrogen donor is used to produce acceptor [PMID 3107223, 3931955, 6406469, 9378846, 10027795, 11050152 and 4 more]; indole-5,6-quinone, indole-5,6-quinone-2-carboxylate.
- 5,6-dihydroxyindole is used to produce acceptor, indole-5,6-quinone.
- L-dopachromate is used to produce 5,6-dihydroxyindole-2-carboxylate [PMID 8148378]; 5,6-dihydroxyindole.
- DCT controls production of 5,6-dihydroxyindole-2-carboxylate [PMID 1537333, 8048919, 8148378, 8306979].
- TRPC1 controls production of 5,6-dihydroxyindole-2-carboxylate.
- TYR controls production of acceptor, indole-5,6-quinone-2-carboxylate [PMID 11171088]; indole-5,6-quinone.
- TYRP1 controls production of acceptor, indole-5,6-quinone-2-carboxylate.
- 5,6-dihydroxyindole-2-carboxylate reacts with 5,6-dihydroxyindole, hydrogen donor, indole-5,6-quinone, indole-5,6-quinone-2-carboxylate.
- hydrogen donor reacts with 5,6-dihydroxyindole.
- indole-5,6-quinone-2-carboxylate reacts with 5,6-dihydroxyindole, indole-5,6-quinone.
- 5,6-dihydroxyindole reacts with indole-5,6-quinone.